CsaA protein (csaA, PA3221)

Organism: Pseudomonas aeruginosa PAO1
Location: Cytoplasmic
General function: protein folding, secretion
Specific function: tRNA binding